# P2RY11
Type: protein
Organism: Homo sapiens
Identifier: Q96G91
Protein name: P2Y purinoceptor 11

Curated causal relations that act on it:
- ATP(4-) (small molecule) up-regulates the activity of P2RY11 by chemical activation.
  Evidence (PMID 31160049; Homo sapiens, HEK-293A cell; Ligand-GPCR dataset): Here we systematically quantified ligand-induced interactions between 148 GPCRs and all 11 unique G alpha subunit C-termini. For each receptor, we probed chimeric G alpha subunit activation via a transforming growth factor-alpha (TGF alpha) shedding response in HEK293 cells lacking endogenous Gq/11- and G12/13- signaling.   We defined positive coupling if any member of the subfamily scored LogRAi ≥ -1 and negative coupling if all of the members scored LogRAi < -1 (Figure 3A-B). ROC analysis gives AUC = 0.78 (Figure S4A) when considering high-confidence known coupling data and suggested a threshold of LogRAi ≥ -1.0 for defining true couplings.   The score associated to this interaction has a LogRAi ≥ -1.0.